Organism: Homo sapiens
Source: UniProt tissue, tissue

Members (3):
DMD, KRT19, KRT8

Category: Costameres of myoplasm